Trim65 (MGI:MGI:2442815)
Organism: Mus musculus
Type: Gene Ontology causal activity model

Annotated activities:
- Trim65 acts causally upstream of or within type I interferon-mediated signaling pathway [mutant phenotype: PMID 28031478]
- Trim65 acts causally upstream of or within antiviral innate immune response [mutant phenotype: PMID 28031478]
- Trim65 acts causally upstream of or within positive regulation of interferon-beta production [mutant phenotype: PMID 28031478]
- Trim65 acts causally upstream of or within positive regulation of interferon-alpha production [mutant phenotype: PMID 28031478]
- Trim65 acts causally upstream of or within positive regulation of protein phosphorylation (input Irf3) [mutant phenotype: PMID 28031478]
- Trim65 acts causally upstream of or within positive regulation of protein oligomerization (input Ifih1) [mutant phenotype: PMID 28031478]
- Trim65 has protein domain specific binding [sequence orthology: PMID 28031478]
- Trim65 has ubiquitin-protein transferase activity; part of protein K63-linked ubiquitination (input Ifih1) [direct assay: PMID 28031478]
Other statements:
- Trim65 (located in cytoplasm) [direct assay: PMID 28031478]